Reaction: NAD+ + Isocitrate <-> NADH + H+ + CO2 + 2-Oxoglutarate (SABIO-RK) (part 1 of 2)

Acetobacter peroxydans: isocitrate dehydrogenase (NAD+) (EC 1.1.1.41). Source: The Effect of Adenylic Acid on Yeast Nicotinamide Adenine Dinucleotide Isocitrate Dehydrogenase, a Possible Metabolic Control Mechanism (PMID 14063317).
  - forward direction; pH 8; specific enz. activity 1.333e-07 katal l^-1, Km(Isocitrate) 0.00034 M
Acidithiobacillus thiooxidans: isocitrate dehydrogenase (NADP+) (EC 1.1.1.42).
  - forward direction; pH 9, 30 °C; kcat 45.1 s^-1, concentration(Isocitrate) 0 to 0.00067 M, Km(Isocitrate) 0.00012 M, kcat/Km(NAD+) 2.51e+05 M^-1 s^-1, concentration(NAD+) 0 to 0.0067 M, Km(NAD+) 0.00018 M
Acrididae: isocitrate dehydrogenase (NAD+) (EC 1.1.1.41). Source: A comparative study of the regulation of Ca2+ of the activities of the 2-oxoglutarate dehydrogenase complex and NAD+-isocitrate dehydrogenase from a variety of sources (PMID 7032511).
  - forward direction; tissue flight muscle; rate law Hill Cooperativity; pH 7, 30 °C; Hill coefficient(Isocitrate) 1.7 to 2.5, Vmax 5.667e-06 ± 2.667e-07 mol s^-1 g^-1, Km(Isocitrate) 0.00122 ± 7e-05 M
  - forward direction; tissue flight muscle; activated by Ca2+; rate law Hill Cooperativity; pH 7, 30 °C; Hill coefficient(Isocitrate) 1.7 to 2.5, Km(Isocitrate) 0.00175 ± 0.000136 M, concentration(Ca2+) 3e-05 M
Bifidobacterium longum: isocitrate dehydrogenase (NAD+) (EC 1.1.1.41).
  - forward direction; recombinant; pH 8, 25 °C; concentration(Mn2+) 0.002 M, kcat/Km(NAD+) 4300 M^-1 s^-1, kcat 2.37 s^-1, Km(NAD+) 0.0005522 M, concentration(Isocitrate) 0.001 M, concentration(NAD+) 0 to 0.005 M
  - forward direction; recombinant; pH 8, 25 °C; concentration(Isocitrate) 0.001 M, concentration(NAD+) 0 to 0.005 M, kcat/Km(NAD+) 3300 ± 900 M^-1 s^-1, Km(NAD+) 0.003584 ± 0.000238 M, concentration(Mg2+) 0.002 M, kcat 11.7 ± 5.2 s^-1
Bos taurus: isocitrate dehydrogenase (NAD+) (EC 1.1.1.41), IDH3A (P41563), IDH3B (O77784), IDH3G (Q58CP0). Source: Cosubstrate and allosteric modifier activities of structural analogues of NAD and ADP for NAD-specific isocitrate dehydrogenase from bovine heart (PMID 223632).
  - forward direction; tissue heart; cofactor Mg2+; rate law Michaelis-Menten; pH 7.2, 25 °C; concentration(Isocitrate) 0.0053 M, concentration(Mg2+) 0.0013 M, Km(NAD+) 7e-05 ± 2e-05 M
  - forward direction; tissue heart; activated by ADP; cofactor Mg2+; rate law Michaelis-Menten; pH 7.4, 25 °C; concentration(Isocitrate) 0.00025 M, Km(ADP) 0.000273 ± 3.8e-05 M, concentration(Mg2+) 0.00027 M, concentration(NAD+) 0.0005 M, concentration(ADP) 5e-05 to 0.001 M
  - forward direction; tissue heart; activated by ADP; cofactor Mg2+; rate law Michaelis-Menten; pH 7.4, 25 °C; concentration(NAD+) 0.0005 M, concentration(Mg2+) 0.00027 M, Km(ADP) 0.000186 ± 1.8e-05 M, concentration(ADP) 0.0001 to 0.0005 M, concentration(Isocitrate) 0.00025 M
  - forward direction; tissue heart; activated by ADP; cofactor Mg2+; rate law Michaelis-Menten; pH 7.4, 25 °C; concentration(ADP) 0.00015 to 0.0019 M, concentration(NAD+) 0.0005 M, Km(ADP) 0.000177 ± 1.5e-05 M, concentration(Mg2+) 0.00027 M, concentration(Isocitrate) 0.00025 M
  - forward direction; tissue heart; activated by ADP; cofactor Mg2+; rate law Michaelis-Menten; pH 7.4, 25 °C; concentration(NAD+) 0.0005 M, Km(ADP) 0.000544 ± 7.8e-05 M, concentration(ADP) 0.0002 to 0.001 M, concentration(Mg2+) 0.00027 M, concentration(Isocitrate) 0.00025 M
  - forward direction; tissue heart; activated by ADP; cofactor Mg2+; rate law Michaelis-Menten; pH 7.4, 25 °C; concentration(Mg2+) 0.00027 M, concentration(NAD+) 0.0005 M, concentration(ADP) 4e-05 to 0.00016 M, concentration(Isocitrate) 0.00025 M, Km(ADP) 6.7e-05 ± 7e-06 M
  - forward direction; tissue heart; activated by ADP; cofactor Mg2+; rate law Michaelis-Menten; pH 7.4, 25 °C; concentration(Isocitrate) 0.00025 M, concentration(ADP) 0.00016 to 0.00048 M, Km(ADP) 0.000173 ± 2.5e-05 M, concentration(Mg2+) 0.00027 M, concentration(NAD+) 0.0005 M
  - forward direction; tissue heart; activated by dADP; cofactor Mg2+; rate law Michaelis-Menten; pH 7.4, 25 °C; concentration(dADP) 5e-05 to 0.001 M, concentration(Isocitrate) 0.00025 M, Km(dADP) 0.000271 ± 3.4e-05 M, concentration(Mg2+) 0.00027 M, concentration(NAD+) 0.0005 M
  - forward direction; tissue heart; activated by 3'-deoxy-ADP; cofactor Mg2+; rate law Michaelis-Menten; pH 7.4, 25 °C; concentration(3'-deoxy-ADP) 5e-05 to 0.00025 M, concentration(Isocitrate) 0.00025 M, concentration(NAD+) 0.0005 M, Km(3'-deoxy-ADP) 0.000515 ± 3.5e-05 M, concentration(Mg2+) 0.00027 M
  - forward direction; tissue heart; activated by D-ara-ADP; cofactor Mg2+; rate law Michaelis-Menten; pH 7.4, 25 °C; concentration(Mg2+) 0.00027 M, Km(D-ara-ADP) 0.000224 ± 3.5e-05 M, concentration(NAD+) 0.0005 M, concentration(D-ara-ADP) 0.00019 to 0.00096 M, concentration(Isocitrate) 0.00025 M
  - forward direction; tissue heart; activated by 2'-O-methyl-ADP; cofactor Mg2+; rate law Michaelis-Menten; pH 7.4, 25 °C; concentration(NAD+) 0.0005 M, concentration(Isocitrate) 0.00025 M, concentration(2'-O-methyl-ADP) 0.00018 to 0.00088 M, Km(2'-O-methyl-ADP) 0.000428 ± 0.000133 M, concentration(Mg2+) 0.00027 M
  - forward direction; tissue heart; activated by 2',3'-dideoxy-ADP; cofactor Mg2+; rate law Michaelis-Menten; pH 7.4, 25 °C; concentration(Mg2+) 0.00027 M, concentration(NAD+) 0.0005 M, concentration(2',3'-dideoxy-ADP) 3.9e-05 to 0.00015 M, Km(2',3'-dideoxy-ADP) 5.1e-05 ± 1.1e-05 M, concentration(Isocitrate) 0.00025 M
  - forward direction; tissue heart; activated by ADP; inhibited by alpha-ADP; cofactor Mg2+; rate law Competitive inhibition; pH 7.4, 25 °C; Ki(alpha-ADP) 0.000792 ± 9.8e-05 M, Km(ADP) 0.000173 ± 2.5e-05 M, concentration(ADP) 5.6e-05 to 0.00048 M, concentration(alpha-ADP) 0.00057 to 0.00115 M, concentration(NAD+) 0.0005 M, concentration(Mg2+) 0.00027 M, concentration(Isocitrate) 0.00025 M
  - forward direction; tissue heart; activated by 2-NH2-ADP; cofactor Mg2+; rate law Michaelis-Menten; pH 7.4, 25 °C; Km(2-NH2-ADP) 0.000307 ± 4.4e-05 M, concentration(NAD+) 0.0005 M, concentration(Mg2+) 0.00027 M, concentration(2-NH2-ADP) 0.00021 to 0.00061 M, concentration(Isocitrate) 0.00025 M
  - forward direction; tissue heart; activated by 2-NH2-ADP; cofactor Mg2+; rate law Michaelis-Menten; pH 7.4, 25 °C; concentration(Mg2+) 0.00027 M, Km(2-NH2-ADP) 0.000255 ± 3.3e-05 M, concentration(2-NH2-ADP) 0.00015 to 0.00051 M, concentration(Isocitrate) 0.00025 M, concentration(NAD+) 0.0005 M
  - forward direction; tissue heart; activated by 7-Deazaadenosine 5'-diphosphate; cofactor Mg2+; rate law Michaelis-Menten; pH 7.4, 25 °C; concentration(NAD+) 0.0005 M, Km(7-Deazaadenosine 5'-diphosphate) 6.7e-05 ± 5e-06 M, concentration(Mg2+) 0.00027 M, concentration(7-Deazaadenosine 5'-diphosphate) 4e-05 to 0.00016 M, concentration(Isocitrate) 0.00025 M
  - forward direction; tissue heart; activated by ADP; cofactor Mg2+; rate law Michaelis-Menten; pH 7.4, 25 °C; concentration(Isocitrate) 0.00025 M, concentration(Mg2+) 0.00027 M, concentration(NAD+) 0.0005 M, concentration(ADP) 0.00012 to 0.00067 M, Km(ADP) 0.000198 ± 1.8e-05 M
  - forward direction; tissue heart; activated by ADP; cofactor Mg2+; rate law Michaelis-Menten; pH 7.4, 25 °C; Km(ADP) 0.000129 ± 2.9e-05 M, concentration(Isocitrate) 0.00025 M, concentration(Mg2+) 0.00027 M, concentration(ADP) 0.00015 to 0.00067 M, concentration(NAD+) 0.0005 M
  - forward direction; tissue heart; activated by ADP; cofactor Mg2+; rate law Michaelis-Menten; pH 7.4, 25 °C; Km(ADP) 6.1e-05 ± 1.2e-05 M, concentration(NAD+) 0.0005 M, concentration(Isocitrate) 0.00025 M, concentration(Mg2+) 0.00027 M, concentration(ADP) 4e-05 to 0.00016 M
  - forward direction; tissue heart; activated by ADP; cofactor Mg2+; rate law Michaelis-Menten; pH 7.4, 25 °C; concentration(ADP) 0.00016 to 0.00048 M, Km(ADP) 0.000197 ± 2.8e-05 M, concentration(Mg2+) 0.00027 M, concentration(NAD+) 0.0005 M, concentration(Isocitrate) 0.00025 M
  - forward direction; tissue heart; activated by ADP; inhibited by Formycin 5'-diphosphate; cofactor Mg2+; rate law Competitive inhibition; pH 7.4, 25 °C; concentration(Isocitrate) 0.00025 M, concentration(NAD+) 0.0005 M, concentration(Mg2+) 0.00027 M, Ki(Formycin 5'-diphosphate) 0.000242 ± 3.9e-05 M, concentration(Formycin 5'-diphosphate) 8.7e-05 to 0.00017 M, concentration(ADP) 0.00017 to 0.00048 M, Km(ADP) 0.000197 ± 2.8e-05 M
  - forward direction; tissue heart; activated by ADP; cofactor Mg2+; rate law Michaelis-Menten; pH 7.4, 25 °C; concentration(NAD+) 0.0005 M, concentration(ADP) 0.00012 to 0.00048 M, Km(ADP) 0.000129 ± 1.6e-05 M, concentration(Mg2+) 0.00027 M, concentration(Isocitrate) 0.00025 M
  - forward direction; tissue heart; activated by ADP; cofactor Mg2+; rate law Michaelis-Menten; pH 7.4, 25 °C; concentration(NAD+) 0.0005 M, concentration(ADP) 0.00012 to 0.0005 M, Km(ADP) 0.000191 ± 3.4e-05 M, concentration(Mg2+) 0.00027 M, concentration(Isocitrate) 0.00025 M
  - forward direction; tissue heart; activated by ADP; cofactor Mg2+; rate law Michaelis-Menten; pH 7.4, 25 °C; Km(ADP) 8.3e-05 ± 8e-06 M, concentration(ADP) 0.00016 to 0.00096 M, concentration(Isocitrate) 0.00025 M, concentration(NAD+) 0.0005 M, concentration(Mg2+) 0.00027 M
  - forward direction; tissue heart; activated by ADP; cofactor Mg2+; rate law Michaelis-Menten; pH 7.4, 25 °C; concentration(Isocitrate) 0.00025 M, Km(ADP) 0.000189 ± 3.8e-05 M, concentration(ADP) 0.00024 to 0.00121 M, concentration(Mg2+) 0.00027 M, concentration(NAD+) 0.0005 M
  - forward direction; tissue heart; activated by ADP-amide; cofactor Mg2+; rate law Michaelis-Menten; pH 7.4, 25 °C; concentration(Mg2+) 0.00027 M, concentration(NAD+) 0.0005 M, Km(ADP-amide) 0.00046 ± 4.5e-05 M, concentration(ADP-amide) 0.00012 to 0.001 M, concentration(Isocitrate) 0.00025 M
  - forward direction; tissue heart; activated by ADP-alpha-S; cofactor Mg2+; rate law Michaelis-Menten; pH 7.4, 25 °C; concentration(Isocitrate) 0.00025 M, concentration(ADP-alpha-S) 0.00014 to 0.00057 M, Km(ADP-alpha-S) 0.000128 ± 3e-05 M, concentration(Mg2+) 0.00027 M, concentration(NAD+) 0.0005 M
  - forward direction; tissue heart; activated by ADP-beta-S; cofactor Mg2+; rate law Michaelis-Menten; pH 7.4, 25 °C; concentration(Mg2+) 0.00027 M, concentration(NAD+) 0.0005 M, concentration(ADP-beta-S) 0.00012 to 0.00087 M, concentration(Isocitrate) 0.00025 M, Km(ADP-beta-S) 0.000116 ± 1.3e-05 M
  - forward direction; tissue heart; activated by ADP; inhibited by Adenylyl imidodiphosphate; cofactor Mg2+; rate law Competitive inhibition; pH 7.4, 25 °C; concentration(Isocitrate) 0.00025 M, concentration(ADP) 0.00024 to 0.00121 M, Ki(Adenylyl imidodiphosphate) 0.000118 ± 3e-05 M, concentration(Adenylyl imidodiphosphate) 0.00015 to 0.00038 M, concentration(Mg2+) 0.00027 M, concentration(NAD+) 0.0005 M, Km(ADP) 0.000189 ± 3.8e-05 M
Brassica napus: isocitrate dehydrogenase (NAD+) (EC 1.1.1.41). Source: Regulatory properties of a plant NAD: isocitrate dehydrogenase. The effect of inorganic ions (PMID 4303910).
  - forward direction; cofactor Mg2+; rate law Michaelis-Menten; pH 7.4, 25 °C; concentration(Isocitrate) 0.001 M, Km(NAD+) 0.0002 M, concentration(Mg2+) 0.001 M
  - forward direction; cofactor Mn2+; rate law Michaelis-Menten; pH 7.4, 25 °C; concentration(Isocitrate) 0.001 M, Km(NAD+) 0.0002 M, concentration(Mn2+) 0.001 M
  - forward direction; cofactor Mg2+; rate law Competitive product inhibition; pH 7.4, 25 °C; concentration(Isocitrate) 0.001 M, Ki(NADH) 5e-05 M, concentration(Mg2+) 0.001 M
  - forward direction; cofactor Mn2+; rate law Competitive product inhibition; pH 7.4, 25 °C; concentration(Isocitrate) 0.001 M, concentration(Mn2+) 0.001 M, Ki(NADH) 0.00016 M
  - forward direction; inhibited by NADPH; cofactor Mg2+; rate law Competitive inhibition; pH 7.4, 25 °C; concentration(Isocitrate) 0.001 M, concentration(Mg2+) 0.001 M, Ki(NADPH) 0.0005 M
  - forward direction; inhibited by Sulfate; cofactor Mn2+; rate law Competitive inhibition; pH 7.4, 25 °C; concentration(NAD+) 0.001 M, Ki(Sulfate) 0.063 M, concentration(Mn2+) 0.001 M
  - forward direction; cofactor Mg2+; rate law Michaelis-Menten; pH 7.4, 25 °C; Km(Mg2+) 0.0001 M, concentration(Mg2+) 0 to 0.005 M, concentration(NAD+) 0.001 M, concentration(Isocitrate) 0.001 M
  - forward direction; cofactor Mn2+; rate law Michaelis-Menten; pH 7.4, 25 °C; Km(Mn2+) 7e-06 M, concentration(Isocitrate) 0.001 M, concentration(Mn2+) 0 to 0.001 M, concentration(NAD+) 0.001 M
  - forward direction; cofactor Mg2+; rate law Michaelis-Menten; pH 7.4, 25 °C; Km(Isocitrate) 0.00035 M, concentration(Isocitrate) 0 to 0.025 M, concentration(Mg2+) 0.001 M, concentration(NAD+) 0.001 M
  - forward direction; cofactor Mn2+; rate law Michaelis-Menten; pH 7.4, 25 °C; concentration(NAD+) 0.001 M, concentration(Isocitrate) 0 to 0.04 M, concentration(Mn2+) 0.001 M, Km(Isocitrate) 0.00025 M
  - forward direction; activated by Citrate; cofactor Na+; rate law Activation; pH 7.4, 25 °C; Km(Citrate) 0.0005 M, concentration(NAD+) 0.001 M, concentration(Na+) 0.05 M, concentration(Isocitrate) 0.0005 M
  - forward direction; activated by Tricarballylate; cofactor Na+; rate law Activation; pH 7.4, 25 °C; concentration(Isocitrate) 0.0005 M, concentration(NAD+) 0.001 M, Km(Tricarballylate) 0.0025 M, concentration(Na+) 0.05 M
Columba sp.: isocitrate dehydrogenase (NAD+) (EC 1.1.1.41). Source: A comparative study of the regulation of Ca2+ of the activities of the 2-oxoglutarate dehydrogenase complex and NAD+-isocitrate dehydrogenase from a variety of sources (PMID 7032511).
  - forward direction; tissue heart; rate law Hill Cooperativity; pH 7, 30 °C; Hill coefficient(Isocitrate) 1.7 to 2.5, Km(Isocitrate) 0.000522 ± 6.1e-05 M, Vmax 2.05e-06 ± 1.5e-07 mol s^-1 g^-1
  - forward direction; tissue heart; activated by Ca2+; rate law Hill Cooperativity; pH 7, 30 °C; concentration(Ca2+) 3e-05 M, Hill coefficient(Isocitrate) 1.7 to 2.5, Km(Isocitrate) 0.000119 ± 1.3e-05 M
  - forward direction; tissue heart; activated by Ca2+; rate law Activation; pH 7, 30 °C; Activation constant(Ca2+) 1.19e-06 ± 9e-08 M
Escherichia coli: isocitrate dehydrogenase (NAD+) (EC 1.1.1.41).
  - forward direction; rate law Michaelis-Menten; recombinant; pH 7.5, 21 °C; kcat 3.22 s^-1, kcat/Km(NAD+) 690 M^-1 s^-1, Km(NAD+) 0.0047 M, concentration(Isocitrate) 0.001 M
Escherichia coli: isocitrate dehydrogenase (NADP+) (EC 1.1.1.42).
  - forward direction; rate law Noncompetitive product inhibition; pH 7.3, 21 °C; Ki(2-Oxoglutarate) 0.01625 ± 0.00444 M, concentration(Mg2+) 0.005 M, concentration(2-Oxoglutarate) 5e-06 M, Ki(2-Oxoglutarate) 0.00406 ± 0.00096 M, Km(NAD+) 0.0047 M, kcat 3.22 s^-1
Escherichia coli: isocitrate dehydrogenase (NADP+) (EC 1.1.1.42), icd (P08200). Source: Kinetic mechanism of Escherichia coli isocitrate dehydrogenase (PMID 8369299).
  - forward direction; cofactor Mg2+; rate law Rapid equilibrium random; pH 7.3, 21 °C; Ki(Isocitrate) 4e-06 M, concentration(Mg2+) 0.005 M, Km(Isocitrate) 6e-06 M, Km(NAD+) 0.0047 M, kcat 3.22 s^-1
  - forward direction; cofactor Mg2+
  - forward direction; cofactor Mg2+; rate law Competitive product inhibition; pH 7.3, 21 °C; concentration(2-Oxoglutarate) 0.00125 M, Ki(2-Oxoglutarate) 0.00316 ± 0.00031 M, kcat 3.22 s^-1, concentration(Mg2+) 0.005 M, Km(Isocitrate) 6e-06 M
  - forward direction; inhibited by NADPH; cofactor Mg2+; rate law Noncompetitive inhibition; pH 7.3, 21 °C; concentration(NADPH) 0.0025 M, Ki(NADPH) 5.3e-05 ± 5e-06 M, Km(Isocitrate) 6e-06 M, Ki(NADPH) 1.3e-05 ± 3e-06 M, concentration(Mg2+) 0.005 M, kcat 3.22 s^-1
  - forward direction; inhibited by NADPH; cofactor Mg2+; rate law Competitive inhibition; pH 7.3, 21 °C; kcat 3.22 s^-1, concentration(Mg2+) 0.005 M, Ki(NADPH) 1.4e-05 ± 2e-05 M, concentration(NADPH) 3.9e-05 M, Km(NAD+) 0.0047 M
  - forward direction; cofactor Mg2+; rate law Rapid equilibrium random; pH 7.3, 21 °C; concentration(Mg2+) 0.005 M, Km(NAD+) 0.0047 M, Ki(NAD+) 0.0027 M, Km(Isocitrate) 6e-06 M, kcat 3.22 s^-1
Homo sapiens: isocitrate dehydrogenase (NAD+) (EC 1.1.1.41).
  - forward direction; rate law Hill Cooperativity; recombinant; pH 7.4, 25 °C; concentration(NAD+) 0.0032 M, concentration(unknown compound) 2e-06 mg/ml, Hill coefficient(Isocitrate) 2 ± 0.1, concentration(Isocitrate) 0 to 0.08 M, concentration(Mn2+) 0.002 M, S_half(Isocitrate) 0.00449 ± 0.00015 M, kcat/S_half(Isocitrate) 2160 ± 30 M^-1 s^-1, specific enz. activity 0.0001212 ± 3.5e-06 mol s^-1 g^-1
  - forward direction; rate law Hill Cooperativity; recombinant; pH 7.4, 25 °C; concentration(Isocitrate) 0 to 0.08 M, kcat/S_half(Isocitrate) 2.78e+04 ± 600 M^-1 s^-1, concentration(Mn2+) 0.002 M, concentration(unknown compound) 2e-06 mg/ml, concentration(NAD+) 0.0032 M, Hill coefficient(Isocitrate) 1 ± 0.1, S_half(Isocitrate) 0.000589 ± 2.6e-05 M, concentration(Citrate) 0.005 M
  - forward direction; rate law Hill Cooperativity; recombinant; pH 7.4, 25 °C; concentration(unknown compound) 2e-06 mg/ml, Hill coefficient(Isocitrate) 1.6 ± 0.1, S_half(Isocitrate) 0.00169 ± 5e-05 M, concentration(ADP) 0.001 M, concentration(Mn2+) 0.002 M, kcat/S_half(Isocitrate) 7430 ± 60 M^-1 s^-1, concentration(NAD+) 0.0032 M, concentration(Isocitrate) 0 to 0.08 M
  - forward direction; rate law Hill Cooperativity; recombinant; pH 7.4, 25 °C; concentration(Mn2+) 0.002 M, concentration(unknown compound) 2e-06 mg/ml, concentration(NAD+) 0.0032 M, concentration(ADP) 0.001 M, concentration(Citrate) 0.001 M, concentration(Isocitrate) 0 to 0.08 M, S_half(Isocitrate) 0.00018 ± 2e-05 M, Hill coefficient(Isocitrate) 1 ± 0.1, kcat/S_half(Isocitrate) 9.67e+04 ± 2700 M^-1 s^-1
  - forward direction; rate law Michaelis-Menten; recombinant; pH 7.2, 25 °C; Vmax 0.0004383 ± 8.333e-06 mol s^-1 g^-1, concentration(Mn2+) 0 to 0.001 M, concentration(NAD+) 0.001 M, concentration(Isocitrate) 0.02 M, Km(Mn2+) 0.00012 ± 1e-05 M
  - forward direction; rate law Michaelis-Menten; recombinant; pH 7.2, 25 °C; Vmax 0.0004383 ± 8.333e-06 mol s^-1 g^-1, concentration(Isocitrate) 0 to 0.02 M, Km(Isocitrate) 0.002 ± 0.0002 M, concentration(NAD+) 0.001 M, concentration(Mn2+) 0.001 M
  - forward direction; rate law Michaelis-Menten; recombinant; pH 7.2, 25 °C; concentration(ADP) 0.001 M, Km(Isocitrate) 5e-05 ± 1e-05 M, concentration(Mn2+) 0.001 M, concentration(NAD+) 0.001 M, concentration(Isocitrate) 0 to 0.02 M
  - forward direction; rate law Michaelis-Menten; recombinant; pH 7.2, 25 °C; concentration(NAD+) 0 to 0.001 M, concentration(Mn2+) 0.001 M, Km(NAD+) 6e-05 ± 1e-05 M, concentration(Isocitrate) 0.02 M, Vmax 0.0004383 ± 8.333e-06 mol s^-1 g^-1
  - forward direction; rate law Michaelis-Menten; recombinant; pH 6.1, 25 °C; Km(Mn2+) 1e-05 ± 1e-06 M, Vmax 0.00024 ± 1.667e-05 mol s^-1 g^-1, concentration(Mn2+) 0 to 0.001 M, concentration(Isocitrate) 0.04 M, concentration(NAD+) 0.005 M
  - forward direction; rate law Michaelis-Menten; recombinant; pH 6.1, 25 °C; concentration(Mn2+) 0.001 M, Km(Isocitrate) 0.0075 ± 0.0011 M, Vmax 0.00024 ± 1.667e-05 mol s^-1 g^-1, concentration(NAD+) 0.005 M, concentration(Isocitrate) 0 to 0.04 M
  - forward direction; rate law Michaelis-Menten; recombinant; pH 6.1, 25 °C; concentration(Isocitrate) 0 to 0.04 M, Km(Isocitrate) 0.0021 ± 0.0006 M, concentration(Mn2+) 0.001 M, concentration(ADP) 0.001 M, concentration(NAD+) 0.005 M
  - forward direction; rate law Michaelis-Menten; recombinant; pH 6.1, 25 °C; concentration(Mn2+) 0.001 M, concentration(Isocitrate) 0.04 M, concentration(NAD+) 0 to 0.005 M, Vmax 0.00024 ± 1.667e-05 mol s^-1 g^-1, Km(NAD+) 8e-05 ± 1e-05 M
Homo sapiens: isocitrate dehydrogenase (NAD+) (EC 1.1.1.41). Source: Identification of Mn2+-binding aspartates from alpha, beta, and gamma subunits of human NAD-dependent isocitrate dehydrogenase (PMID 16737955).
  - forward direction; cofactor Mn2+
  values for wildtype, pH 7.2, 25.0 °C: Km(Mn2+) 0.00022 M, Km(NAD+) 7e-05 M, Km(Cd2+) 0.00062 M, Km(Isocitrate) 0.0022 M, Km(Isocitrate) 0.00032 M, kcat(Mn2+) 30 s^-1, kcat(NAD+) 30 s^-1, kcat/Km(Mn2+) 1.36e+05 M^-1 s^-1, kcat/Km(NAD+) 4.29e+05 M^-1 s^-1, kcat/Km(Isocitrate) 1.33e+04 M^-1 s^-1
  values for mutant alpha-D206N, pH 7.2, 25.0 °C: Km(Mn2+) 0.00032 M, Km(NAD+) 0.00014 M, Km(Isocitrate) 0.0035 M, Km(Isocitrate) 0.00046 M, kcat(Mn2+) 36.8 s^-1, kcat(NAD+) 36.8 s^-1, kcat/Km(Mn2+) 1.15e+05 M^-1 s^-1, kcat/Km(NAD+) 2.63e+05 M^-1 s^-1, kcat/Km(Isocitrate) 1.03e+04 M^-1 s^-1
  values for mutant alpha-D230C, pH 7.2, 25.0 °C: Km(Mn2+) 0.00713 M, Km(NAD+) 0.0011 M, Km(Cd2+) 0.00619 M, Km(Isocitrate) 0.02 M, Km(Isocitrate) 0.0065 M, kcat(Mn2+) 2.49 s^-1, kcat(NAD+) 2.49 s^-1, kcat/Km(Mn2+) 350 M^-1 s^-1, kcat/Km(NAD+) 2000 M^-1 s^-1, kcat/Km(Isocitrate) 90 M^-1 s^-1
  values for mutant alpha-D234C, pH 7.2, 25.0 °C: Km(Mn2+) 0.00046 M, Km(NAD+) 4e-05 M, Km(Cd2+) 6e-05 M, Km(Isocitrate) 0.0034 M, Km(Isocitrate) 1e-05 M, kcat(Mn2+) 0.27 s^-1, kcat(NAD+) 0.27 s^-1, kcat/Km(Mn2+) 580 M^-1 s^-1, kcat/Km(NAD+) 7000 M^-1 s^-1, kcat/Km(Isocitrate) 70 M^-1 s^-1
  values for mutant beta-D217N, pH 7.2, 25.0 °C: Km(Mn2+) 0.0001 M, Km(NAD+) 0.00068 M, Km(Cd2+) 3e-05 M, Km(Isocitrate) 0.0051 M, Km(Isocitrate) 0.00033 M, kcat(Mn2+) 19.6 s^-1, kcat(NAD+) 19.6 s^-1, kcat/Km(Mn2+) 1.96e+05 M^-1 s^-1, kcat/Km(NAD+) 2.9e+04 M^-1 s^-1, kcat/Km(Isocitrate) 3580 M^-1 s^-1
  values for mutant gamma-D215N, pH 7.2, 25.0 °C: Km(Mn2+) 0.0211 M, Km(NAD+) 0.00019 M, Km(Cd2+) 0.00175 M, Km(Isocitrate) 0.041 M, Km(Isocitrate) 0.00216 M, kcat(Mn2+) 11.8 s^-1, kcat(NAD+) 11.8 s^-1, kcat/Km(Mn2+) 560 M^-1 s^-1, kcat/Km(NAD+) 6.2e+04 M^-1 s^-1, kcat/Km(Isocitrate) 290 M^-1 s^-1
Homo sapiens: isocitrate dehydrogenase (NAD+) (EC 1.1.1.41), IDH3A (P50213), IDH3B (O43837), IDH3A (P50213). Source: The β and γ subunits play distinct functional roles in the α2βγ heterotetramer of human NAD-dependent isocitrate dehydrogenase (PMID 28139779).
  - forward direction; cofactor Mn2+; rate law Hill Cooperativity; recombinant; pH 7.4, 25 °C; concentration(Isocitrate) 0 to 0.08 M, Vmax 0.0001817 ± 5e-06 mol s^-1 g^-1, concentration(NAD+) 0.0032 M, concentration(Mn2+) 0.05 M, kcat 14.6 ± 0.4 s^-1, S_half(Isocitrate) 0.0134 ± 0.0001 M, kcat/S_half(Isocitrate) 1080 ± 30 M^-1 s^-1, Hill coefficient(Isocitrate) 1.1 ± 0, concentration(unknown compound) 2e-06 mg/ml
  - forward direction; cofactor Mn2+; rate law Hill Cooperativity; recombinant; pH 7.4, 25 °C; concentration(Isocitrate) 0.08 M, concentration(unknown compound) 2e-06 mg/ml, Vmax 0.0001817 ± 5e-06 mol s^-1 g^-1, concentration(Mn2+) 0 to 0.05 M, concentration(NAD+) 0.0032 M, kcat 14.6 ± 0.4 s^-1, S_half(Mn2+) 0.005305 ± 0.000314 M
  - forward direction; cofactor Mn2+; rate law Hill Cooperativity; recombinant; pH 7.4, 25 °C; kcat 14.6 ± 0.4 s^-1, S_half(NAD+) 0.000326 ± 1.5e-05 M, concentration(unknown compound) 2e-06 mg/ml, concentration(Isocitrate) 0.08 M, concentration(NAD+) 0 to 0.0032 M, concentration(Mn2+) 0.05 M, Vmax 0.0001817 ± 5e-06 mol s^-1 g^-1
  - forward direction; activated by Citrate; cofactor Mn2+; rate law Hill Cooperativity; recombinant; pH 7.4, 25 °C; concentration(Citrate) 0.001 M, concentration(Isocitrate) 0 to 0.08 M, S_half(Isocitrate) 0.0121 ± 0.0011 M, concentration(Mn2+) 0.05 M, concentration(unknown compound) 2e-06 mg/ml, concentration(NAD+) 0.0032 M, Vmax 0.0001867 ± 6.667e-06 mol s^-1 g^-1, Hill coefficient(Isocitrate) 1.1 ± 0.1
  - forward direction; activated by ADP; cofactor Mn2+; rate law Hill Cooperativity; recombinant; pH 7.4, 25 °C; concentration(Mn2+) 0.05 M, concentration(ADP) 0.001 M, S_half(Isocitrate) 0.0121 ± 0.0011 M, concentration(NAD+) 0.0032 M, concentration(Isocitrate) 0 to 0.08 M, concentration(unknown compound) 2e-06 mg/ml, Hill coefficient(Isocitrate) 1 ± 0.1, Vmax 0.0001867 ± 5e-06 mol s^-1 g^-1
  - forward direction; activated by ADP, Citrate; cofactor Mn2+; rate law Hill Cooperativity; recombinant; pH 7.4, 25 °C; concentration(Citrate) 0.001 M, S_half(Isocitrate) 0.0126 ± 0.0008 M, kcat 15.8 ± 0.4 s^-1, concentration(unknown compound) 2e-06 mg/ml, concentration(ADP) 0.001 M, kcat/S_half(Isocitrate) 1250 ± 30 M^-1 s^-1, Vmax 0.0001983 ± 5e-06 mol s^-1 g^-1, concentration(NAD+) 0.0032 M, Hill coefficient(Isocitrate) 1.2 ± 0.1, concentration(Mn2+) 0.05 M, concentration(Isocitrate) 0 to 0.08 M
Homo sapiens: isocitrate dehydrogenase (NAD+) (EC 1.1.1.41), IDH3A (P50213), IDH3B (O43837), IDH3G (P51553). Source: Ca(2+) modulates respiratory and steroidogenic activities of human term placental mitochondria (PMID 12176063).
  - forward direction; tissue placenta; activated by Ca2+
  - forward direction; tissue placenta; activated by Ca2+; 22 °C; Km(Ca2+) 9.5e-07 ± 1e-07 M, Vmax 3.5e-07 ± 5e-08 mol s^-1 g^-1, concentration(Ca2+) 0 to 1e-05 M
  - forward direction; tissue placenta; rate law Hill Cooperativity; 22 °C; Hill coefficient(Isocitrate) 2.9 ± 1.5, S_half(Isocitrate) 0.00068 ± 0.0003 M, concentration(Isocitrate) 0 to 0.005 M, Vmax 6e-07 ± 2.667e-07 mol s^-1 g^-1
  - forward direction; tissue placenta
Homo sapiens: isocitrate dehydrogenase (NAD+) (EC 1.1.1.41), IDH3A (P50213), IDH3B (O43837), IDH3G (P51553), IDH3B (O43837). Source: Evaluation by mutagenesis of the importance of 3 arginines in alpha, beta, and gamma subunits of human NAD-dependent isocitrate dehydrogenase (PMID 14555658).
  - forward direction; recombinant; pH 7.2, 25 °C; Km(Isocitrate) 0.0022 ± 0.0003 M, Vmax 0.0003667 ± 1.833e-05 M s^-1 g^-1, concentration(NAD+) 0.001 M, concentration(Isocitrate) 5e-05 to 0.02 M
  - forward direction; activated by ADP; recombinant; pH 7.2, 25 °C; Vmax 0.00036 ± 1.833e-05 M s^-1 g^-1, Km(Isocitrate) 0.00032 ± 4e-05 M, concentration(NAD+) 0.001 M, concentration(ADP) 0.001 M, concentration(Isocitrate) 0 to 0.02 M
  - forward direction; activated by ADP
Homo sapiens: isocitrate dehydrogenase (NAD+) (EC 1.1.1.41), IDH3A (P50213), IDH3B (O43837), IDH3G (P51553), IDH3A (P50213). Source: Evaluation by mutagenesis of the importance of 3 arginines in alpha, beta, and gamma subunits of human NAD-dependent isocitrate dehydrogenase (PMID 14555658).
  - forward direction; cofactor Mn2+
  - forward direction
  values for wildtype, pH 7.2, 25.0 °C: Km(NAD+) 7.3e-05 M, Km(Mn2+) 0.00022 M, Km(Isocitrate) 0.0022 M, Km(Isocitrate) 0.00032 M
  values for mutant beta-R99Q, pH 7.2, 25.0 °C: Km(NAD+) 4.7e-05 M, Km(Mn2+) 0.00022 M, Km(Isocitrate) 0.0009 M, Km(Isocitrate) 0.00077 M
  values for mutant gamma-R97Q, pH 7.2, 25.0 °C: Km(NAD+) 0.00082 M, Km(Mn2+) 0.00039 M, Km(Isocitrate) 0.002 M, Km(Isocitrate) 0.0018 M, Km(Isocitrate) 0.00149 M
Homo sapiens: isocitrate dehydrogenase (NAD+) (EC 1.1.1.41), IDH3A (P50213), IDH3B (O43837), IDH3G (P51553), IDH3A (P50213). Source: Identification of Mn2+-binding aspartates from alpha, beta, and gamma subunits of human NAD-dependent isocitrate dehydrogenase (PMID 16737955).
  - forward direction; cofactor Mn2+; rate law Michaelis-Menten; recombinant; pH 7.2, 25 °C; kcat 30 s^-1, concentration(Mn2+) 0.0001 to 0.007 M, Km(Mn2+) 0.00022 ± 2e-05 M, concentration(Isocitrate) 0.02 M, kcat/Km(Mn2+) 1.36e+05 M^-1 s^-1, concentration(NAD+) 0.001 M, Vmax 0.000375 ± 1.667e-06 mol s^-1 g^-1
  - forward direction; cofactor Mn2+; rate law Michaelis-Menten; recombinant; pH 7.2, 25 °C; concentration(NAD+) 1e-05 to 0.001 M, concentration(Isocitrate) 0.02 M, concentration(Mn2+) 0.001 M, kcat/Km(NAD+) 4.29e+05 M^-1 s^-1, kcat 30 s^-1, Vmax 0.000375 ± 1.667e-06 mol s^-1 g^-1, Km(NAD+) 7e-05 ± 1e-05 M
  - forward direction; cofactor Cd2+; rate law Michaelis-Menten; recombinant; pH 7.2, 25 °C; concentration(Isocitrate) 0.02 M, concentration(NAD+) 0.001 M, concentration(Cd2+) 5e-05 to 0.02 M, Vmax 0.0004117 ± 1.833e-05 mol s^-1 g^-1, Km(Cd2+) 0.00062 ± 7e-05 M
  - forward direction; cofactor Mn2+
  - forward direction; cofactor Cd2+
  - forward direction; cofactor Mn2+; rate law Michaelis-Menten; recombinant; pH 7.2, 25 °C; Vmax 0.0003667 ± 1.617e-05 mol s^-1 g^-1, Km(Isocitrate) 0.0022 ± 0.0003 M, concentration(Mn2+) 0.001 M, concentration(Isocitrate) 5e-05 to 0.02 M, kcat/Km(Isocitrate) 1.33e+04 M^-1 s^-1, concentration(NAD+) 0.001 M
  - forward direction; activated by ADP; cofactor Mn2+; rate law Activation; recombinant; pH 7.2, 25 °C; Vmax 0.00036 ± 1.833e-05 mol s^-1 g^-1, concentration(Mn2+) 0.001 M, concentration(Isocitrate) 5e-05 to 0.02 M, concentration(NAD+) 0.001 M, Km(Isocitrate) 0.00032 ± 4e-05 M, concentration(ADP) 0.001 M
  - forward direction; activated by ADP; cofactor Mn2+
Homo sapiens: isocitrate dehydrogenase (NAD+) (EC 1.1.1.41), IDH3A (P50213), IDH3B (O43837), IDH3G (P51553), IDH3A (P50213). Source: The β and γ subunits play distinct functional roles in the α2βγ heterotetramer of human NAD-dependent isocitrate dehydrogenase (PMID 28139779).
  - forward direction; cofactor Mn2+; rate law Hill Cooperativity; recombinant; pH 7.4, 25 °C; Hill coefficient(Isocitrate) 2 ± 0.1, concentration(Mn2+) 0.002 M, concentration(unknown compound) 2e-06 mg/ml, S_half(Isocitrate) 0.00235 ± 5e-05 M, kcat 26.7 ± 0.1 s^-1, kcat/S_half(Isocitrate) 1.136e+04 ± 40 M^-1 s^-1, concentration(Isocitrate) 0 to 0.08 M, concentration(NAD+) 0.0032 M, Vmax 0.0003333 ± 1.667e-06 mol s^-1 g^-1
  - forward direction; cofactor Mn2+; rate law Hill Cooperativity; recombinant; pH 7.4, 25 °C; concentration(unknown compound) 2e-06 mg/ml, concentration(NAD+) 0.0032 M, S_half(Mn2+) 6.02e-05 ± 6e-06 M, Vmax 0.0003333 ± 1.667e-06 mol s^-1 g^-1, concentration(Isocitrate) 0.08 M, kcat 26.7 ± 0.1 s^-1, concentration(Mn2+) 0 to 0.002 M
  - forward direction; cofactor Mn2+; rate law Hill Cooperativity; recombinant; pH 7.4, 25 °C; concentration(Isocitrate) 0.08 M, concentration(NAD+) 0 to 0.0032 M, Vmax 0.0003333 ± 1.667e-06 mol s^-1 g^-1, concentration(unknown compound) 2e-06 mg/ml, kcat 26.7 ± 0.1 s^-1, concentration(Mn2+) 0.002 M, S_half(NAD+) 0.000143 ± 5e-06 M
  - forward direction; activated by Citrate; cofactor Mn2+; rate law Hill Cooperativity; recombinant; pH 7.4, 25 °C; concentration(NAD+) 0.0032 M, concentration(Isocitrate) 0 to 0.08 M, Vmax 0.000345 ± 2.167e-05 mol s^-1 g^-1, S_half(Isocitrate) 0.00127 ± 6e-05 M, concentration(unknown compound) 2e-06 mg/ml, concentration(Citrate) 0.001 M, concentration(Mn2+) 0.002 M, Hill coefficient(Isocitrate) 1.5 ± 0.1
  - forward direction; activated by ADP; cofactor Mn2+; rate law Hill Cooperativity; recombinant; pH 7.4, 25 °C; Hill coefficient(Isocitrate) 2 ± 0.1, concentration(unknown compound) 2e-06 mg/ml, S_half(Isocitrate) 0.000868 ± 2.1e-05 M, concentration(Mn2+) 0.002 M, concentration(ADP) 0.001 M, concentration(Isocitrate) 0 to 0.08 M, Vmax 0.0003683 ± 5e-06 mol s^-1 g^-1, concentration(NAD+) 0.0032 M
  - forward direction; activated by ADP, Citrate; cofactor Mn2+; rate law Hill Cooperativity; recombinant; pH 7.4, 25 °C; concentration(Citrate) 0.001 M, concentration(ADP) 0.001 M, concentration(NAD+) 0.0032 M, Hill coefficient(Isocitrate) 1.5 ± 0.1, concentration(unknown compound) 2e-06 mg/ml, kcat 28.4 ± 0.5 s^-1, concentration(Mn2+) 0.002 M, Vmax 0.000355 ± 6.667e-06 mol s^-1 g^-1, kcat/S_half(Isocitrate) 1.74e+05 ± 3000 M^-1 s^-1, concentration(Isocitrate) 0 to 0.08 M, S_half(Isocitrate) 0.000163 ± 7e-06 M
  - forward direction; activated by ATP; cofactor Mn2+; rate law Hill Cooperativity; recombinant; pH 7.4, 25 °C; concentration(Mn2+) 0.002 M, concentration(ATP) 0.001 M, concentration(Isocitrate) 0 to 0.08 M, concentration(unknown compound) 2e-06 mg/ml, concentration(NAD+) 0.0032 M, S_half(Isocitrate) 0.000825 ± 2.1e-05 M, Vmax 0.000295 ± 1.667e-06 mol s^-1 g^-1, Hill coefficient(Isocitrate) 1.8 ± 0.1
  - forward direction; activated by Citrate, ATP; cofactor Mn2+; rate law Hill Cooperativity; recombinant; pH 7.4, 25 °C; concentration(Citrate) 0.001 M, concentration(Isocitrate) 0 to 0.08 M, Hill coefficient(Isocitrate) 1.4 ± 0, concentration(NAD+) 0.0032 M, concentration(unknown compound) 2e-06 mg/ml, Vmax 0.0002933 ± 1.667e-06 mol s^-1 g^-1, S_half(Isocitrate) 0.000193 ± 5e-06 M, kcat 23.4 ± 0.1 s^-1, concentration(Mn2+) 0.002 M, concentration(ATP) 0.001 M, kcat/S_half(Isocitrate) 1.21e+05 ± 1000 M^-1 s^-1
  - forward direction; cofactor Mn2+
  - forward direction; activated by Citrate, ADP; cofactor Mn2+
  - forward direction; activated by AMP-PNP, Citrate; cofactor Mn2+; rate law Hill Cooperativity; recombinant; pH 7.4, 25 °C; concentration(AMP-PNP) 0.002 M, concentration(Isocitrate) 0 to 0.08 M, Hill coefficient(Isocitrate) 1.4 ± 0.1, kcat/S_half(Isocitrate) 1.61e+05 ± 2000 M^-1 s^-1, S_half(Isocitrate) 0.000148 ± 4e-06 M, concentration(Citrate) 0.001 M, concentration(unknown compound) 2e-06 mg/ml, kcat 23.8 ± 0.3 s^-1, concentration(Mn2+) 0.002 M, concentration(NAD+) 0.0032 M, Vmax 0.0002983 ± 3.333e-06 mol s^-1 g^-1